procollagen-proline 3-dioxygenase 2
KEGG ortholog K22459
Symbol: P3H2
EC: 1.14.11.7

[Diseases]
- Myopia (H02041)

[Functional classification]
- KEGG Orthology (KO) > Brite Hierarchies > Protein families: genetic information processing > Chaperones and folding catalysts
- Enzymes > 1. Oxidoreductases > 1.14  Acting on paired donors, with incorporation or reduction of molecular oxygen > 1.14.11  With 2-oxoglutarate as one donor, and incorporation of one atom of oxygen into each donor > 1.14.11.7  procollagen-proline 3-dioxygenase
- Chaperones and folding catalysts > Other chaperones and cochaperones > Others

[Genes in model organisms]
- Homo sapiens (human): P3H2
- Mus musculus (house mouse): P3h2
- Rattus norvegicus (rat): P3h2
- Danio rerio (zebrafish): p3h2

[Cross-references]
- GO: 0019797

[References]
- Vranka JA et al. Prolyl 3-hydroxylase 1, enzyme characterization and identification of a novel family of enzymes. J Biol Chem 279:23615-21 (2004) doi:10.1074/jbc.M312807200
